Variant: MAT1A deficiency
KEGG variant 4143v1, Homo sapiens
Type: Loss of function
Gene: MAT1A  S-adenosylmethionine synthase isoform type-1

Variations
mutations; OmimVar: 610550

Networks
Methionine metabolism (nt06030)

Diseases
Hypermethioninemia (H00184)

References
Ubagai T et al. Molecular mechanisms of an inborn error of methionine pathway. Methionine adenosyltransferase deficiency. J Clin Invest 96:1943-7 (1995) PMID:7560086
